Oligomerization and dynamics of axonal proteins enabled by smn1 Drer
Organism: Danio rerio
Type: Gene Ontology causal activity model
Gene products: smn1

Activities:
1. activity of smn1 [PMID 34458251]
   is causally upstream of or within protein complex oligomerization [PMID 34458251]